Kinetic measurements of one enzymatic reaction
Zea mays: cytokinin dehydrogenase (EC 1.5.99.12), CKX1 (Q9T0N8). Source: Catalytic reaction of cytokinin dehydrogenase: preference fro quinones as electron acceptors (PMID 14965342).
  - forward direction; rate law Ternary Complex Mechanism; recombinant; pH 6.5, 37 °C; kcat 0.2 s^-1, concentration(N6-(delta2-Isopentenyl)-adenine) 0.00015 M, concentration(unknown compound) 4.5e-09 to 7.3e-07 M, concentration(Hydrocaffeic acid) 0.0005 M

Reaction: H2O + N6-(delta2-Isopentenyl)-adenine + Hydrocaffeic acid <-> Adenine + Reduced acceptor + 3-Methylbut-2-enal (SABIO-RK)
MetaNetX Reaction: MNXR132861